mag (ZFIN:ZDB-GENE-041217-24)
Organism: Danio rerio
Type: Gene Ontology causal activity model

Annotated activities:
- mag has carbohydrate binding [direct assay: PMID 15229193]
- mag has identical protein binding [direct assay: PMID 18296487]
- mag has protein binding [physical interaction: PMID 19765300]